NFKBIB
Organism: Homo sapiens
Identifier: Q15653
Protein name: NF-kappa-B inhibitor beta

Regulation collected from pathway and interaction resources:
1. IKBKB (Inhibitor of nuclear factor kappa-B kinase subunit beta) inhibits (majority of sources) or activates NFKBIB [BEL-Large-Corpus, HINT, HPRD, HPRD-phos, InnateDB, Macrophage, NetPath, PhosphoPoint, PhosphoSite, REACH, Reactome, SIGNOR, SPIKE, TCRcuration, Wang, iPTMnet, phosphoELM; PMID 10320352, 11470788, 14743216, 33961781, 9346485, 9689078, 8657102, 9721103, 9278383, 10723801, 15145317, 15218526, 15836773, 17072322, 14636585, 28086098, 9509763, 9346241, 17145710, 10593898, 10723127, 15084594, 17047224, 23109003, 29145629, 9135156, 9315679, 9914500]
2. RELA (Transcription factor p65) activates NFKBIB [CancerCellMap, HINT, HPRD, InnateDB, IntAct, Lit-BM-17, Macrophage, NetPath, SPIKE, Wang; PMID 11571291, 12672800, 14743216, 8816457, 9135156, 10498867, 14685242, 16226509, 16792530, 33961781, 35271311, 8887627, 9405619, 21988832, 22081069, 26186194, 10497169, 15145317, 15371334, 16513645, 9597130, 14636585, 16189514]
3. CHUK (Inhibitor of nuclear factor kappa-B kinase subunit alpha) inhibits (majority of sources) or activates NFKBIB [BEL-Large-Corpus, CancerCellMap, HINT, HPRD, HPRD-phos, IntAct, Macrophage, NetPath, PhosphoPoint, PhosphoSite, REACH, Reactome, SPIKE, Sparser, TCRcuration, Wang, iPTMnet, phosphoELM; PMID 8657102, 9252186, 9689078, 14743216, 33961781, 9346485, 9278383, 10723801, 15145317, 15836773, 17072322, 14636585, 29695914, 17145710, 10593898, 15084594, 23109003, 29145629, 9135156, 9315679, 9721103, 9914500]
4. NFKB1 (Nuclear factor NF-kappa-B p105 subunit) activates NFKBIB [CancerCellMap, HINT, HPRD, IntAct, Macrophage, NetPath, SPIKE, Wang; PMID 14743216, 33961781, 35271311, 10497169, 11571291, 15145317, 15371334, 15836773, 16513645, 7867065, 9597130, 17145710]
5. IKBKG (NF-kappa-B essential modulator) activates NFKBIB [HINT, HPRD, IntAct, Macrophage, NetPath, SPIKE, Wang; PMID 14743216, 33961781, 10723801, 15145317, 15836773, 17072322, 17145710]
6. BTRC (F-box/WD repeat-containing protein 1A) inhibits NFKBIB [BioGRID, HPRD, LMPID, NetPath, SIGNOR, SPIKE, Wang; PMID 10514424, 10497169, 16189514]
7. CSNK2A1 (Casein kinase II subunit alpha) acts on NFKBIB [HPRD, InnateDB, PhosphoSite, iPTMnet, phosphoELM; PMID 8887627, 12732617, 9278383]
8. NKIRAS2 (NF-kappa-B inhibitor-interacting Ras-like protein 2) activates NFKBIB [CancerCellMap, HPRD, MPPI, Reactome, SPIKE, Wang; PMID 10657303, 12672800, 18434448]
9. RPS6KA1 (Ribosomal protein S6 kinase alpha-1) acts on NFKBIB [HPRD, PhosphoSite, Sparser, iPTMnet, phosphoELM; PMID 16822942, 8657102, 9278383]
10. ABL2 (Tyrosine-protein kinase ABL2) activates NFKBIB [SPIKE, phosphoELM; PMID 16286457, 20841568]
11. NKIRAS1 (NF-kappa-B inhibitor-interacting Ras-like protein 1) acts on NFKBIB [CancerCellMap, HPRD, MPPI, Reactome, SPIKE, Wang; PMID 10657303, 12672800]
12. CUL1+RBX1+SKP1 complex inhibits NFKBIB [SIGNOR; PMID 10514424]
13. MAP3K7 (Mitogen-activated protein kinase kinase kinase 7) inhibits NFKBIB [SIGNOR; PMID 9480845]
14. SOX5 (Transcription factor SOX-5) induces transcription of NFKBIB [ExTRI, NTNU.Curated; PMID 12475944]
15. SRY (Sex-determining region Y protein) induces transcription of NFKBIB [ExTRI, TRRUST, DoRothEA confidence D; PMID 12475944]
16. hsa-miR-20;hsa-miR-20a targets the mRNA of NFKBIB [miRTarBase; PMID 26286834]
17. Phosphorylation at Ser19 by IKBKB [BEL-Large-Corpus, HPRD, KEA, PhosphoSite, REACH, phosphoELM; PMID 8657102, 9689078, 28086098, 9509763]; CHUK [BEL-Large-Corpus, HPRD, KEA, PhosphoSite, REACH, phosphoELM; PMID 8657102, 9689078, 29695914]; RPS6KA1 [HPRD, KEA, PhosphoSite, Sparser, phosphoELM; PMID 16822942, 8657102]
18. Phosphorylation at Ser23 by IKBKB [HPRD, KEA, PhosphoSite, REACH, phosphoELM; PMID 8657102, 9689078, 9278383, 28086098, 9509763]; CHUK [HPRD, KEA, PhosphoSite, REACH, Sparser, phosphoELM; PMID 8657102, 9689078, 9278383, 29695914]; RPS6KA1 [HPRD, KEA, PhosphoSite, Sparser, phosphoELM; PMID 16822942, 9278383]
19. Phosphorylation at Tyr161 by ABL2 [KEA; PMID 16286457]
20. Phosphorylation at Ser313 by CSNK2A1 [HPRD, PhosphoSite]
21. Phosphorylation at Ser315 by CSNK2A1 [HPRD, PhosphoSite, phosphoELM]
22. Binding partners, no direction known: CUL1 [CancerCellMap, HPRD, NetPath, SPIKE, Wang; PMID 14743216, 17145710]; FBXW11 [IntAct, Lit-BM-17, SPIKE; PMID 14743216, 25241761, 17145710]; IQGAP2 [CancerCellMap, NetPath, SPIKE, Wang; PMID 14743216, 17145710]; KPNA2 [CancerCellMap, HPRD, NetPath, SPIKE, Wang; PMID 14743216, 17145710]; LRPPRC [CancerCellMap, HPRD, NetPath, SPIKE, Wang; PMID 14743216, 17145710]; MCC [CancerCellMap, HINT, HPRD, IntAct, NetPath, SPIKE, Wang; PMID 14743216, 33961781, 17145710]; MTIF2 [CancerCellMap, HPRD, NetPath, SPIKE, Wang; PMID 14743216, 17145710]; NFKB2 [CancerCellMap, HINT, HPRD, IntAct, Macrophage, NetPath, SPIKE, Wang; PMID 14743216, 33961781, 11571291, 15145317, 17145710]; PDCD2 [CancerCellMap, HPRD, NetPath, SPIKE, Wang; PMID 14743216, 17145710]; POLR1A [CancerCellMap, HPRD, NetPath, SPIKE, Wang; PMID 14743216, 17145710]; POLR1B [CancerCellMap, HPRD, NetPath, SPIKE, Wang; PMID 14743216, 17145710]; POLR1C [HPRD, NetPath, SPIKE, Wang; PMID 14743216, 17145710]; POLR1D [CancerCellMap, HPRD, NetPath, SPIKE, Wang; PMID 14743216, 17145710]; POLR1D [CancerCellMap, HPRD, NetPath, SPIKE, Wang; PMID 14743216, 17145710]; POLR1E [CancerCellMap, HINT, HPRD, NetPath, SPIKE; PMID 14743216, 33961781, 17145710]; POLR1G [CancerCellMap, HPRD, SPIKE; PMID 14743216, 17145710]; POLR2H [CancerCellMap, HPRD, NetPath, SPIKE, Wang; PMID 14743216, 17145710]; POLR2L [HPRD, NetPath, SPIKE, Wang; PMID 14743216, 17145710]; PRC1 [NetPath, SPIKE, Wang; PMID 14743216]; RASAL2 [CancerCellMap, HINT, HPRD, NetPath, SPIKE, Wang; PMID 14743216, 33961781, 17145710]; REL [CancerCellMap, HINT, HPRD, InnateDB, IntAct, Macrophage, NetPath, SPIKE, Wang; PMID 14743216, 9135156, 16226509, 33961781, 8887627, 11571291, 15145317, 15371334, 17145710]; RXRA [HPRD, Lit-BM-17, SPIKE; PMID 7776974, 9452433, 16189514]; SKP1 [CancerCellMap, HPRD, NetPath, SPIKE, Wang; PMID 14743216, 17145710]

Intercellular roles and location: intracellular
NetPath pathways: Interleukin-1 (IL-1); Prolactin; T Cell Receptor (TCR); TNF-related weak inducer of apoptosis (TWEAK); Thyroid-stimulating hormone (TSH); Tumor necrosis factor (TNF) alpha
SignaLink pathways: B-cell receptor; Innate immune pathways; T-cell receptor